dechlorane 602
Mus musculus, Comparative Toxicogenomics Database, MeSH C556733

Dechlorane 602 results in decreased expression of mRNA:
- Ifng, Il2, Stat1, Tbx21, Tnf (PMID 27081854)

Dechlorane 602 results in increased expression of mRNA:
- Gata3, Il10, Il13, Il4 (PMID 27081854)

Dechlorane 602 results in decreased expression of protein:
- Ifng, Il2, Tnf (PMID 27081854)

Dechlorane 602 results in increased expression of protein:
- Il10, Il13, Il4 (PMID 27081854)

Effects on cell and tissue processes:
- dechlorane 602 results in increased apoptotic process, in Spleen, T-Lymphocytes (PMID 27081854)
